U 73343
Rattus norvegicus, Comparative Toxicogenomics Database, MeSH C074854

Interactions in context:
- U 73343 promotes the reaction [KNG1 protein results in increased susceptibility to Capsaicin] (PMID 17324588)
